Pathway: fatty acid biosynthesis
Organism: Helicobacter pylori (strain DSM 105292 / G27)

Class: Lipid metabolism

Member: Acyl carrier protein, gene acpP (HPG27_519), UniProt B5Z6T1
  Location: Cytoplasm
  Function: Carrier of the growing fatty acid chain in fatty acid biosynthesis.
  Evidence for the pathway: by sequence model
Member: Beta-ketoacyl-[acyl-carrier-protein] synthase III, gene fabH (HPG27_185), UniProt B5Z9X2, EC 2.3.1.180
  malonyl-[ACP] + acetyl-CoA + H(+) = 3-oxobutanoyl-[ACP] + CO2 + CoA [RHEA:12080]
  Location: Cytoplasm
  Function: Catalyzes the condensation reaction of fatty acid synthesis by the addition to an acyl acceptor of two carbons from malonyl-ACP. Catalyzes the first condensation reaction which initiates fatty acid synthesis and may therefore play a role in governing the total rate of fatty acid production. Possesses both acetoacetyl-ACP synthase and acetyl transacylase activities. Its substrate specificity determines the biosynthesis of branched-chain and/or straight-chain of fatty acids.
  Evidence for the pathway: by sequence model
